Curated chemical-gene interactions, Comparative Toxicogenomics Database
Organism: Homo sapiens

Effects on cell and tissue processes:
- [aristolochic acid I affects cellular metabolic process] which results in increased abundance of the compound, in Kidney, Cell Line (PMID 33212167)
- [mono-(2-ethylhexyl)phthalate affects glycerophospholipid biosynthetic process] which affects the abundance of the compound, in Placenta, Trophoblasts, Cells, Cultured (PMID 30810372)
- [Fluoxetine affects lipid metabolic process] which results in increased abundance of the compound, in Neuroepithelial Cells, Stem Cells (PMID 37386098)
- [Isoniazid affects lipid modification] which affects the lipidation of the compound, in Hep G2 Cells (PMID 40015660)
- [epigallocatechin gallate affects regulation of cellular metabolic process] which affects the abundance of the compound, in HT29 Cells (PMID 32512070)
- [Simvastatin affects regulation of lipid biosynthetic process] which results in increased chemical synthesis of the compound, in Hep G2 Cells (PMID 21735455)
- [Dimethyl Sulfoxide affects regulation of phospholipid metabolic process] which results in increased abundance of the compound, in HL-60 Cells (PMID 9727944)
- [Farnesol affects regulation of phospholipid metabolic process] which results in increased abundance of the compound, in HL-60 Cells (PMID 9727944)

Compound: Phosphatidylethanolamines (MeSH D010714)
